Organism: Staphylothermus marinus (strain ATCC 43588 / DSM 3639 / JCM 9404 / F1)

Member: Probable phosphoenolpyruvate synthase, gene ppsA (Smar_0141), UniProt P46893, EC 2.7.9.2
  pyruvate + ATP + H2O = phosphoenolpyruvate + AMP + phosphate + 2 H(+) [RHEA:11364]
  Cofactors: Mg(2+)
  Function: Catalyzes the phosphorylation of pyruvate to phosphoenolpyruvate.

Pathway: gluconeogenesis (carbohydrate biosynthesis) in Staphylothermus marinus (strain ATCC 43588 / DSM 3639 / JCM 9404 / F1).
